Organism: Corynebacterium efficiens (strain DSM 44549 / YS-314 / AJ 12310 / JCM 11189 / NBRC 100395)

Sub-pathway: 5-aminolevulinate from L-glutamyl-tRNA(Glu)
Step 1 of 2: Glutamyl-tRNA reductase, gene hemA (CE0435), UniProt Q8FSF8, EC 1.2.1.70
  (S)-4-amino-5-oxopentanoate + tRNA(Glu) + NADP(+) = L-glutamyl-tRNA(Glu) + NADPH + H(+) [RHEA:12344]
  Function: Catalyzes the NADPH-dependent reduction of glutamyl-tRNA(Glu) to glutamate 1-semialdehyde (GSA).
  Evidence for the pathway: by sequence model
Step 2 of 2: Glutamate-1-semialdehyde 2,1-aminomutase, gene hemL (CE0460), UniProt Q8FSD4, EC 5.4.3.8
  (S)-4-amino-5-oxopentanoate = 5-aminolevulinate [RHEA:14265]
  Cofactors: pyridoxal 5'-phosphate
  Location: Cytoplasm
  Evidence for the pathway: by sequence model

Sub-pathway: coproporphyrinogen-III from 5-aminolevulinate
Step 2 of 4: Porphobilinogen deaminase, gene hemC (CE0436), UniProt Q8FSF7, EC 2.5.1.61
  4 porphobilinogen + H2O = hydroxymethylbilane + 4 NH4(+) [RHEA:13185]
  Cofactors: dipyrromethane
  Function: Tetrapolymerization of the monopyrrole PBG into the hydroxymethylbilane pre-uroporphyrinogen in several discrete steps.
  Evidence for the pathway: by sequence model
Step 4 of 4: Uroporphyrinogen decarboxylase, gene hemE (CE0458), UniProt Q8FSD6, EC 4.1.1.37
  uroporphyrinogen III + 4 H(+) = coproporphyrinogen III + 4 CO2 [RHEA:19865]
  Location: Cytoplasm
  Evidence for the pathway: by sequence model

Pathway: protoporphyrin-IX biosynthesis (porphyrin-containing compound metabolism) in Corynebacterium efficiens (strain DSM 44549 / YS-314 / AJ 12310 / JCM 11189 / NBRC 100395).
